Eﬀect of CARD9 Deficiency on Neutrophil-Mediated Host Defense against Pulmonary Infection with Streptococcus pneumoniae
Eﬀect of CARD9 Deficiency on Neutrophil-Mediated Host Defense against Pulmonary Infection with Streptococcus pneumoniae. Shigenari Ishizuka, et al. Infect Immun. 2021 Jan;89(1):e00305-20. PMC7927929, F9

Schematic illustration of neutrophil-mediated host defense against pulmonary infection with S. pneumoniae. CARD9-mediated signaling plays a critical role in host defense against pneumococcal infection through both enhancing neutrophil recruitment and promoting neutrophil phagocytosis. Phagocytosis of pneumococcus by neutrophils is regulated by the production of serotype-specific IgG through IFN-γ synthesis by NKT cells induced by IL-12 produced from dendritic cells via the recognition of pneumococcal polysaccharides by dectin-2 (). In contrast, neutrophil infiltration may be regulated via the other CLR-CARD9 axis pathway after pneumococcal infection. DC, dendritic cell(s); AvMφ, alveolar macrophage(s), PPS3: pneumococcal polysaccharide type-3.

Candidate Homo sapiens genes, from OCR of the figure and alias matching: CLEC6A, CARD9, IGHG3, IL12A, IL12B, DCLK3, TNF, CXCL2, WDR26
